# HBP1
Type: protein
Organism: Homo sapiens
Identifier: O60381
Protein name: HMG box-containing protein 1

Curated causal relations that act on it:
- MAPK11 (Mitogen-activated protein kinase 11) up-regulates HBP1 by phosphorylation at Ser402 (GFSKNCGsPGSSQLS).
  Evidence (PMID 14612426; Homo sapiens): A mutation of the p38 map kinase phosphorylation site at aa 401 [(s-a)401hbp1] also triggered hbp1 protein instability. While protein stability was compromised by mutation, the specific activities of (s-a)401hbp1 and of wild-type hbp1 appeared comparable for transcriptional repression.
- MAPK14 (Mitogen-activated protein kinase 14) up-regulates HBP1 by phosphorylation at Ser402 (GFSKNCGsPGSSQLS).
  Evidence (PMID 14612426; Homo sapiens): A mutation of the p38 map kinase phosphorylation site at aa 401 [(s-a)401hbp1] also triggered hbp1 protein instability. While protein stability was compromised by mutation, the specific activities of (s-a)401hbp1 and of wild-type hbp1 appeared comparable for transcriptional repression.
- PIM1 (Serine/threonine-protein kinase pim-1) up-regulates the activity of HBP1 by phosphorylation at Ser380 (MARQRRAsLSCGGPG), Ser372 (SAVYVLSsMARQRRA).
  Evidence (PMID 28348080; Homo sapiens, HEK-293T cell): Pim-1 binds to and phosphorylates the transcription factor high mobility group box transcription factor 1 (HBP1), activating it.